alpha-hydroxyisocaproic acid
Sus scrofa, Comparative Toxicogenomics Database, MeSH C019419

Effects on cell and tissue processes:
- [Bungarotoxins affects metabolic process] which results in decreased abundance of alpha-hydroxyisocaproic acid, in Serum (PMID 34343594)
